Ortholog: tRNA-dihydrouridine synthase 3
KEGG ortholog K05544
Symbol: DUS3
EC: 1.3.1.89

Functional classification
KEGG Orthology (KO) > Brite Hierarchies > Protein families: genetic information processing > Transfer RNA biogenesis
Enzymes > 1. Oxidoreductases > 1.3  Acting on the CH-CH group of donors > 1.3.1  With NAD+ or NADP+ as acceptor > 1.3.1.89  tRNA-dihydrouridine47 synthase [NAD(P)+]
Transfer RNA biogenesis > Eukaryotic type > tRNA modification factors > Dihydorouridine synthases

Genes in model organisms
Homo sapiens (human): DUS3L
Mus musculus (house mouse): Dus3l
Drosophila melanogaster (fruit fly): Dus3
Caenorhabditis elegans (nematode): Y37E11B.5
Saccharomyces cerevisiae (budding yeast): DUS3
Arabidopsis thaliana (thale cress): AT4G38890
Rattus norvegicus (rat): Dus3l
Danio rerio (zebrafish): dus3l
Schizosaccharomyces pombe (fission yeast): dus3
Oryza sativa japonica (Japanese rice): 4334955

Cross-references
COG: COG0042
GO: 0017150

References
Xing F et al. The specificities of four yeast dihydrouridine synthases for cytoplasmic tRNAs. J Biol Chem 279:17850-60 (2004) doi:10.1074/jbc.M401221200
de Crecy-Lagard V. Identification of genes encoding tRNA modification enzymes by comparative genomics. Methods Enzymol 425:153-83 (2007) doi:10.1016/S0076-6879(07)25007-4
